Pathway figure: Diagrammatic representation of intracellular pathways of receptor-mediated endocytosis and trafficking: The ligand binding to specific cell surface receptor leads to a selective recruitment of ligand-receptor complexes into clathrin-coated pits
Paper: Functional roles of short sequence motifs in the endocytosis of membrane receptors. Kailash N. Pandey. Front Biosci (Landmark Ed). ;14:5339-5360. PMC2751658, F1
Candidate Homo sapiens genes, from OCR of the figure and alias matching: JUNB, ACTG2, FOS, ACTA1, JUN, ACTB, FOSB, FOSL2, ACTA2, EPS15, PACS1, ACTC1, ACTG1, DAB2, JUND, TG, TFAP4, TFAP2A, FOSL1

Caption: Diagrammatic representation of intracellular pathways of receptor-mediated endocytosis and trafficking: The ligand binding to specific cell surface receptor leads to a selective recruitment of ligand-receptor complexes into clathrin-coated pits. The coated pit represents a small area of the plasma membrane, which invaginates and pinch-off into vesicle in the cytosol. Coated pits and vesicles also trigger the recruitment of adapter proteins for example AP-2 and other interacting protein molecules. The caveolin pathway also internalizes the cargo complex, independent of clathrin-coated pits and the surface of caveolae is coated by caveolin. Both clathrin- and caveolin-dependent routes require dynamin protein to achieve the fission of the membrane invaginations and vesicle internalization. The ligand-receptor complexes within the cargo entering via the clathrin and caveolin pathways are usually directed to early endosomes. From the endosomes, the receptors and ligands are sorted to various subcellular locations, where the internalized molecules are either routed to degradative compartments such as the late endosomes, and/or lysosomes, or recycled to the plasma membrane via recycling endosomes. The recycled molecules can participate in several rounds of endocytosis. Alternatively, the internalized cargo molecules may be sequestered in endosomes for a longer period of time and continue to spark signaling events. Some early and late endosomes also contain membrane structures in the lumen, which are referred to as multi-vesicular bodies (MVBs). The endosome and lysosome system can also transmit and receive cargo from trans-Golgi network (TGN) involving vesicular intermediate carriers. The key proteins involved in the trafficking of molecules at different locations have been indicated such as AP-1, AP-1A, AP-1B, AP-2, AP-4, Dab-1, Esp15, GGA, PACS-1, and TIP.
